Reaction: AH2 + dihydroxyacetone = A + glycerol
Not balanced or not checked.
Compounds:
- AH2 (MNXM1102421; seedM:cpd11610)
- dihydroxyacetone (MNXM460; chebi:16016), C3H6O3, charge 0, SMILES O=C(CO)CO
- A (MNXM35; chebi:13193), H4*, charge 0, SMILES [H][*]([H])([H])[H]
- glycerol (MNXM89612; chebi:17754), C3H8O3, charge 0, SMILES OCC(O)CO

The same reaction in each source database:
- ModelSEED: Glycerol + A = Glycerone + AH2

Names: Glycerol:(acceptor) 1-oxidoreductase; R01045; glycerol:acceptor 2-oxidoreductase; glycerol dehydrogenase (acceptor)
EC numbers: 1.1.99.22 (glycerol dehydrogenase (acceptor))
Source identifiers: ModelSEED rxn05925
MetaNetX MNXR189411
